Text mining of the figure suggests these Homo sapiens genes: EGF, PRL, TGFA

Caption: PRL crosstalk with estrogen, progesterone, EGF/TGF-α, and IGF-I. PRL can synergize with IGF-I and EGF family ligands to activate MAPKs and AKT. These pathways contribute to expression of genes involved in proliferation, survival, and invasion. Furthermore, activation of these pathways is associated with resistance to endocrine, molecular, and chemo- and radio-therapies. ERK1/2 and AKT can also phosphorylate ERα and PR, leading to enhanced transcriptional activity and degradation. PRL signaling through the JAK2/STAT5 pathway increases expression of ERα, potentially enhancing estrogen sensitivity and expression of classical estrogen target genes, including PR. See text for further discussion.
Paper: Complex prolactin crosstalk in breast cancer: New therapeutic implications. Kristopher C. Carver, et al. Mol Cell Endocrinol. ;307(1-2):1-7. PMC3190192, F1
Pathway figure: PRL crosstalk with estrogen, progesterone, EGF/TGFA, and IGF-I
